A drug group

[Class]
  Neuropsychiatric agent
  DG03200  Antipsychotic agent

This drug group is Atypical antipsychotic.
KEGG drug group DG03064

[Members]
  D00283  Clozapine (JAN/USP/INN)  <JP/US>
  Olanzapine
  D00454  Olanzapine (JAN/USP/INN)  <JP/US>
  D06623  Olanzapine pamoate (USAN)  <US>
  Quetiapine
  D08456  Quetiapine (INN)
  D00458  Quetiapine fumarate (JP19/USP)  <JP/US>
  D00426  Risperidone (JP19/USP/INN)  <JP/US>
  Aripiprazole
  D01164  Aripiprazole (JP19/USP/INN)  <JP/US>
  D10355  Aripiprazole cavoxil (USAN)
  D10364  Aripiprazole lauroxil (USAN)  <US>
  D10516  Aripiprazole hydrate (JAN)  <JP/US>
  Paliperidone
  D05339  Paliperidone (JAN/USP/INN)  <JP/US>
  D05340  Paliperidone palmitate (JAN/USAN)  <JP/US>
  D02666  Iloperidone (USAN/INN)  <US>
  D01176  Blonanserin (JP19/INN)  <JP>
  D02372  Perospirone hydrochloride hydrate (JP19)  <JP>
  D13099  Milsaperidone (USAN)
